Gja3
Organism: Mus musculus
Protein name: Gap junction alpha-3 protein

Ligands in cell-cell communication lists:
1. Gja3 (Gap junction alpha-3 protein): listed by CellChatDB v2, NeuronChatDB; GAP signalling; cell-cell contact; Gap-junction-protein; PMID 32532966, 15094344
2. Calcium: listed by MEBOCOST; metabolite channel